Heme Oxygenase in Neonatal Lung Injury and Repair
Heme Oxygenase in Neonatal Lung Injury and Repair. Phyllis A. Dennery. Antioxid Redox Signal. 2014 Nov 1;21(13):1881-1892. PMC4203111, F2

Activation of the Nrf2 pathway with oxidative stress. Nrf2 is sequestered in the cytoplasm with Keap-1, facilitating its ubiquination and subsequent degradation. With oxidative stress, Nrf2 is released and migrates to the nucleus, where it binds to multiple antioxidant response elements (MARE) on heme oxygenase (HO)-1 and other genes to mediate gene transcription. To see this illustration in color, the reader is referred to the web version of this article at www.liebertpub.com/ars

Possible Homo sapiens genes, matched automatically to the figure's text: NPRL3, MAF, KEAP1
